Reaction class: C4a-C5a:*-S2a:C6a+O4a-C6a+O5a
KEGG reaction class RC00306 (atom-type changes at the reaction centre, the different atoms and the matched atoms)

Substrate-product pairs
* Glyoxylate / Oxalyl-CoA

Reactions
* Glyoxylate + CoA + NADP+ <=> Oxalyl-CoA + NADPH + H+ (R00468)

Pathways
* Glyoxylate and dicarboxylate metabolism (rn00630)
* Metabolic pathways (rn01100)
